hERG channel blockade leads to Inhibition of rapid delayed rectifying potassium current
Key event relationship 2850, AOP-Wiki
Upstream event: hERG channel blockade
Downstream event: Inhibition of rapid delayed rectifying potassium current

Part of:
- hERG channel blockade leading to sudden cardiac death (AOP 433)